SynGO synapse annotation of Myo5a
Organism: Mus musculus
Type: Gene Ontology causal activity model
Rationale: Fig.1: "Absence of the delayed mGluR1-dependent Ca2+ transient in dl20J/dl20J PN spines and hypothetical models for how myosin-Va might function to localize the ER Ca2+ store to spines" Fig.2: "The translocation of ER into spines is disrupted in dl20J/dl20J PNs" Fig.3: "mGFP-myosin-Va expressed in dl20J/dl20J PNs rescues ER targeting and accumulates at the tip of the spine ER" Fig.4: "Myosin-Va is present at the leading tip of the ER tubule as the organelle translocates into a spine". Experimental description: - "Parasagittal slices (250 μm thick) were cut from the cerebellar vermis of dv/dl20J or dl20J/dl20J mice at ...." - Overexpressed protien is of mouse species: ". Plasmids pL7-mGFP-myosin-Va and pL7-mCherry-Myosin-Va correspond to pL7-mGFP and pL7-mCherry, respectively, which contain (in frame and downstream of mGFP or mCherry) the cDNA encoding the full-length, WT, brain-spliced isoform43 of mouse myosin-Va"

Annotated activities:
1. activity of Myo5a [PMID 21151132]
   part of: establishment of endoplasmic reticulum localization to postsynapse (occurs in glutamatergic synapse (part of cerebellum)) [PMID 21151132]

Gene products: Myo5a